Reaction: H2O2 + 4-Hydroxyaniline <-> 2 H2O + 4-Amino-2,5-cyclohexadien-1-one (SABIO-RK)
MetaNetX Reaction: MNXR172628

Bjerkandera adusta: versatile peroxidase (EC 1.11.1.16). Source: A study on reducing substrates of manganese-oxidizing peroxidases from Pleurotus eryngii and Bjerkandera adusta (PMID 9654123).
  H2O2 + 4-Hydroxyaniline => H2O + 4-Amino-2,5-cyclohexadien-1-one; rate law Michaelis-Menten; pH 3.5; Km(4-Hydroxyaniline) 3.2e-05 M, concentration(H2O2) 0.0001 M, Vmax 0.0001833 mol s^-1 g^-1
Pleurotus eryngii: versatile peroxidase (EC 1.11.1.16), vpl2 (O94753). Source: A study on reducing substrates of manganese-oxidizing peroxidases from Pleurotus eryngii and Bjerkandera adusta (PMID 9654123).
  H2O2 + 4-Hydroxyaniline => H2O + 4-Amino-2,5-cyclohexadien-1-one; rate law Michaelis-Menten; pH 3.5; Vmax 0.0001667 mol s^-1 g^-1, concentration(H2O2) 0.0001 M, Km(4-Hydroxyaniline) 2.1e-05 M